Reaction: H(+) (MNXM1) [side 1] + 18:2-18:3-PS (MNXM32572) [side 2] + ADP (MNXM40333) [side 1] + phosphate (MNXM9) [side 1] = 18:2-18:3-PS (MNXM32572) [side 1] + ATP (MNXM3) [side 1] + H2O (WATER) [side 1]
Mass and charge balanced. Transport between compartments.

The same reaction in each source database:
- ModelSEED: H2O [inside] + ATP [inside] + 1-(9Z,12Z-octadecadienoyl)-2-(9Z,12Z,15Z-octadecatrienoyl)-sn-glycero-3-phosphoserine [inside] = ADP [inside] + Phosphate [inside] + H+ [inside] + 1-(9Z,12Z-octadecadienoyl)-2-(9Z,12Z,15Z-octadecatrienoyl)-sn-glycero-3-phosphoserine [outside]

Names: Mg2+-ATPase; 3.6.3.1-RXN.ce.metaexp.CPD-8341_CPD-8341; ATP phosphohydrolase (phospholipid-flipping); aminophospholipid-transporting ATPase; flippase; phospholipid-translocating ATPase
EC numbers: 3.6.3.1 (Transferred entry: 7.6.2.1)
Source identifiers: ModelSEED rxn18278
MetaNetX MNXR174605
